Reaction: 2-Hydroxy-2H-benzo[h]chromene-2-carboxylate (MNXM35117) = cis-4-(1'-Hydroxynaphth-2'-yl)-2-oxobut-3-enoate (MNXM7184)
Mass and charge balanced.
Compounds:
- 2-Hydroxy-2H-benzo[h]chromene-2-carboxylate (MNXM35117; keggC:C11425), C14H10O4, charge 0, SMILES O=C(O)C1(O)C=CC2=CC=C3C=CC=CC3=C2O1
- cis-4-(1'-Hydroxynaphth-2'-yl)-2-oxobut-3-enoate (MNXM7184; keggC:C11426), C14H10O4, charge 0, SMILES O=C(O)C(=O)/C=C/C1=CC=C2C=CC=CC2=C1O

The same reaction in each source database:
- KEGG: 2-Hydroxy-2H-benzo[h]chromene-2-carboxylate <=> cis-4-(1'-Hydroxynaphth-2'-yl)-2-oxobut-3-enoate
- ModelSEED: 2-Hydroxy-2H-benzo[h]chromene-2-carboxylate = cis-4-(1'-Hydroxynaphth-2'-yl)-2-oxobut-3-enoate

Names: R05642
EC numbers: 5.1.2.-
Source identifiers: KEGG R05642, ModelSEED rxn03914
MetaNetX MNXR109730
